Reaction: H2O + (Z)-3-Fluoro-phosphoenolpyruvate <-> 3-Fluoro-2-phospho-D-glycerate (SABIO-RK)

Saccharomyces cerevisiae: phosphopyruvate hydratase (EC 4.2.1.11).
  - H2O + (Z)-3-Fluoro-phosphoenolpyruvate => 3-Fluoro-2-phospho-D-glycerate; pH 7.5, 25 °C; Vmax/Km((Z)-3-Fluoro-phosphoenolpyruvate) 423.3 s^-1 g^-1, Km((Z)-3-Fluoro-phosphoenolpyruvate) 2.6e-05 M, Vmax 1.1e-05 katal g^-1, concentration((Z)-3-Fluoro-phosphoenolpyruvate) 0 to 0.001 M, concentration(Mn2+) 1e-05 M
Saccharomyces cerevisiae: phosphopyruvate hydratase (EC 4.2.1.11), ENO2 (P00925), ENO1 (P00924). Source: Stereoselectivity of interaction of phosphoenolpyruvate analogues with various phosphoenolpyruvate-utilizing enzymes (PMID 6712918).
  - H2O + (Z)-3-Fluoro-phosphoenolpyruvate => 3-Fluoro-2-phospho-D-glycerate; activated by Mg2+; pH 7.5, 25 °C; Vmax/Km((Z)-3-Fluoro-phosphoenolpyruvate) 86.67 s^-1 g^-1, Km((Z)-3-Fluoro-phosphoenolpyruvate) 2.9e-05 M, concentration((Z)-3-Fluoro-phosphoenolpyruvate) 0 to 0.001 M, concentration(Mg2+) 0.0005 M, Vmax 2.5e-06 katal g^-1